MNXR153735: Beta-1,4 N-acetylgalactosaminyltransferase

Reaction: UDP-N-acetyl-alpha-D-galactosamine + GD3 = UDP + GD2
Not balanced or not checked.
EC numbers: 2.4.1.92 ((N-acetylneuraminyl)-galactosylglucosylceramide N-acetylgalactosaminyltransferase)

The same reaction in each source database:
- BiGG GALGT3_cho (Beta-1,4 N-acetylgalactosaminyltransferase): H+ + UDP C9H11N2O12P2 + GD2 = UDP-N-acetyl-D-galactosamine + GD3
